lgals9l2 (ZFIN:ZDB-GENE-050318-6)
Organism: Danio rerio
Type: Gene Ontology causal activity model

Annotated activities:
- ZDB-GENE-050318-6 has galactoside binding [PMID 14693912]
- ZDB-GENE-050318-6 has no recorded biological process [GO_REF:0000015]
Other statements:
- ZDB-GENE-050318-6 has no recorded location [GO_REF:0000015]